Analysis of the response mechanisms of Pinellia ternata to terahertz wave stresses using transcriptome and metabolic data
Analysis of the response mechanisms of Pinellia ternata to terahertz wave stresses using transcriptome and metabolic data. Dongdong Wang, et al. Front Plant Sci. 2023;14:1227507. PMC10522861, F11

(A) ABA biosynthetic pathway (). (B) Analysis of differential gene expression in the abscisic acid pathway.
